MIR497 (Homo sapiens): relations recorded in Comparative Toxicogenomics Database
Pathway Commons computed the links between genes from records about chemicals. Many just mean that two genes share a chemical or a treatment in the cited papers.

MIR497 catalyses a step that precedes the step catalysed by IL1B [PMID 21878650].
MIR497 changes the state of ATP5PF [PMID 15949477, 21878650]; BCL2 [PMID 17136320, 21878650]; BID [PMID 19464277, 21878650, 23660334]; CASP3 [PMID 19464277, 21878650, 23660334, 26884717]; IL2 [PMID 21878650, 22429591]; MMP2 [PMID 11929863, 17561096, 21878650]; PARP1 [PMID 21878650, 24100277]; PRNP [PMID 19697239, 21878650]; PTK2 [PMID 16124896, 17888894, 19464277, 21878650, 22440610, 22710416 and 2 more]; TP53 [PMID 17136320, 21878650, 22886373].
MIR497 controls consumption of ethanol [PMID 21878650].
MIR497 controls expression of BCL2; BDNF [PMID 35410500]; NLRX1 [PMID 35410500].
MIR497 controls production of reactive oxygen species [PMID 21878650].
MIR497 has its expression controlled by SNHG12 [PMID 35410500].
MIR497 has its state changed by SLC28A1 [PMID 19139132, 35066776].
MIR497 is affected by 5-azacytidine [PMID 35066776]; Lithium [PMID 21878650]; Resveratrol [PMID 20637737]; TDZD-8 [PMID 21878650]; bupivacaine [PMID 35410500]; ethanol [PMID 21878650]; hydrogen peroxide [PMID 26339600]; ochratoxin A [PMID 30428381]; paracetamol [PMID 25092309, 27397436, 28545106].
MIR497 is in a complex with DNMT1; DNMT3A; DNMT3B.